Text mining of the figure suggests these Homo sapiens genes: ACE2, TMPRSS2, CTSL

Caption: SARS-CoV-2 pathogenesis. SARS-CoV-2 cell entry depends on ACE2, TMPRSS2, and CTSL (A) The SARS-CoV-2 virus uses two ways to enter the host cells: (1.1) Via host membrane fusion through the binding of the viral spike proteins (S) to the ACE2 (angiotensin-converting enzyme 2) receptor, which is co-expressed with the serine protease TMPRSS2 (type II transmembrane serine protease), that allows the priming of the viral protein S, initiating the fusion of the viral membrane with the host membrane. (1.2) Via endosomes. In this pathway the endosomal protease CTSL (cathepsin L) primes the viral protein S. Then, (2) viral RNA is released into the host cell. Once (3) viral RNA transcription and replication occurred, (4) the virion assembly takes place, small vesicles are released from the Golgi apparatus containing (5) virions that are released from the infected cell through exocytosis. (B) The receptors and proteases essential for SARS-CoV-2 infective cycle are present in a wide variety of tissues and cell types: brain (glial cells and neurons), eye (corneal epithelium), nasal (globet, basal and ciliated cells), heart (myocyte, pericyte), lungs (secretory, basal and multiciliated cells), liver (cholangiocytes), pancreas (ductal epithelium), kidney (proximal tubule cells), ileum (fibroblast, endothelial, and epithelial enterocytes), bladder (fibroblast, and epithelial cells), among others. (C) SARS-CoV-2 infection can induce a host immune response that leads to exacerbated inflammation not only in the respiratory system but at the systemic level and in the central nervous system. The common mechanisms supporting such inflammatory state include enhanced cellular influx with the subsequent cytokine and chemokine secretion, which are in part due to pyroptosis induced by the pathogen. An effective anti-inflammatory treatment might comprise the administration of corticosteroids at stage 2 just before the appearance of cytokine storm. Pulmonary insufficiency is likely associated to impairment of the central respiratory system provoked by the viral-induced neuroinflammatory response. Therefore, IN administration of low GC doses may provide better therapeutic effects avoiding the undesired effects of the high GC doses typically administered parenterally, such as the increase of viral load. A clinical trial to assess this proposed therapeutic scheme is under planning.
Paper: Role of Systemic and Nasal Glucocorticoid Treatment in the Regulation of the Inflammatory Response in Patients with SARS-Cov-2 Infection. Graciela Cárdenas, et al. Arch Med Res. 2021 Feb;52(2):143-150. PMC7586926, F1
Pathway figure: SARS-CoV-2 pathogenesis
